Organism: Homo sapiens
Source: CORUM
Cell line: HEK293 cells
Purification: coimmunoprecipitation; fluorescent resonance energy transfer
Reference: PMID 16537542

Subunits (2):
- TRPC3 (transient receptor potential cation channel subfamily C member 3): Short transient receptor potential channel 3
- TRPC4 (transient receptor potential cation channel subfamily C member 4): Short transient receptor potential channel 4

Complex: TRPC3-TRPC4 channel complex, redox-sensitive
Complex analysed in the HEK293 expression system. The authors propose TRPC3 and TRPC4 as subunits of native endothelial cation channels that are governed by the cellular redox state.
Functions: response to reactive oxygen species; monoatomic ion channel activity; plasma membrane; monoatomic cation transport; response to oxidative stress; monoatomic cation transmembrane transporter activity
